Reaction: Unknown = 3-Methylcatechol ring-fission product + H2O
Not balanced or not checked.
Compounds:
- Unknown (MNXM1104963; sabiorkM:7)
- 3-Methylcatechol ring-fission product (MNXM166206; sabiorkM:28426)
- H2O (WATER; mnx:WATER), H2O, charge 0, SMILES [H]O[H]

The same reaction in each source database:
- SABIO-RK: H2O + 3-Methylcatechol ring-fission product = Unknown

Names: 2-hydroxymuconate-6-semialdehyde hydrolase
EC numbers: 3.7.1.9 (2-hydroxymuconate-6-semialdehyde hydrolase)
Source identifiers: SABIO-RK 13142
MetaNetX MNXR131783
